P4HA1: pathway-derived functional interactions
Reactome functional interaction network. Organism: Homo sapiens.

P4HA1 acts on [catalysis, same complex] P4HB.
P4HA1 acts on [catalysis] COL10A1, COL1A1, COL1A2, COL3A1.